GCNT7 (Homo sapiens): relations recorded in Comparative Toxicogenomics Database

GCNT7 is affected by (+)-catechin [PMID 24763279]; aflatoxin B1 [PMID 30157460]; benzo[a]pyrene [PMID 27901495, 30157460]; benzo[e]pyrene [PMID 30157460]; bisphenol A [PMID 31601247]; methapyrilene [PMID 30157460]; paracetamol [PMID 26690555].